Organism: Shigella sonnei (strain Ss046)

Member: Cysteine desulfuration protein SufE, gene sufE (SSON_1477), UniProt Q3Z232
  Location: Cytoplasm
  Function: Participates in cysteine desulfuration mediated by SufS. Cysteine desulfuration mobilizes sulfur from L-cysteine to yield L-alanine and constitutes an essential step in sulfur metabolism for biosynthesis of a variety of sulfur-containing biomolecules. Functions as a sulfur acceptor for SufS, by mediating the direct transfer of the sulfur atom from the S-sulfanylcysteine of SufS, an intermediate product of cysteine desulfuration process.
  Evidence for the pathway: by sequence model
Member: Cysteine desulfurase, gene sufS (SSON_1476), UniProt Q3Z233, EC 2.8.1.7, 4.4.1.16
  (sulfur carrier)-H + L-cysteine = (sulfur carrier)-SH + L-alanine [RHEA:43892]
  L-selenocysteine + AH2 = hydrogenselenide + L-alanine + A + H(+) [RHEA:11632]
  Cofactors: pyridoxal 5'-phosphate
  Location: Cytoplasm
  Evidence for the pathway: by sequence model

Pathway: iron-sulfur cluster biosynthesis (cofactor biosynthesis) in Shigella sonnei (strain Ss046).
